A KEGG ortholog group

Pathways
- Exopolysaccharide biosynthesis (map00543)

This ortholog is exopolysaccharide biosynthesis protein PssK.
KEGG ortholog K25913
Symbol: pssK

Cross-references
- COG: COG5039
